FXN (frataxin)
Signalling relations curated in SPIKE. Organism: Homo sapiens.

- Interacts with: ACTN1 (IP) [PMID 16713569]; ACO2 (IP) [PMID 16713569]; PMPCB (IP) [PMID 16713569]; PICK1 (IP) [PMID 16713569]